PAICS (Homo sapiens): relations recorded in PathBank
Pathway Commons derived these pairs by rule from the database's reactions. Any PMIDs belong to those reactions, and may not test the pair.

PAICS catalyses a step that follows the step catalysed by ASNS; ASPA [PMID 2183217, 2253271, 16669630, 17027983, 17194761, 17224163 and 2 more]; ASRGL1 [PMID 2183217, 2253271, 17224163, 18388293, 19839645, 22861376 and 2 more]; CAD [PMID 2565865, 8619816]; DARS1; GOT2.
PAICS catalyses a step that precedes the step catalysed by ASNS [PMID 2564390, 2886907]; ASPA; ASRGL1; ASS1; CAD [PMID 2565865, 8619816]; DARS1; GAD1; GOT2.